SynGO synapse annotation of Pclo
GO-CAM causal activity model. Organism: Mus musculus.
Rationale: The paper summarizes the evidence from many original reports. It describes all the interaction partners known so far and describes the function and the role in organizing the synaptic vesicle recycling and the localization of the Ca-channels and in regulating Actin-dynamics and endocytosis as well as its role in regulating synaptic maintenance and integrity.. Experimental description: The paper reviews data from mouse and rat synapses. Table 1 provides species information. Mouse was selected because the function of Pclo has also been shown in KO mice. 21/3/2017 Pim This paper is a review paper that integrates data from mouse and rat studies. I have agreed with annotating against the mouse protein because of KO data.
Gene products: Pclo

Annotated activities:
1. structural constituent of presynaptic active zone, enabled by Pclo [PMID 26793095]